Neuronal and Musculature Development enabled by zgc112052 (D.rerio)
GO-CAM causal activity model. Organism: Danio rerio.

Activities:
1. activity of zgc:112052 [mutant phenotype: PMID 33425903]
   is causally upstream of or within skeletal muscle fiber development [mutant phenotype: PMID 33425903]

2. activity of zgc:112052 [mutant phenotype: PMID 33425903]
   is causally upstream of or within neuron development [mutant phenotype: PMID 33425903]

Gene products: zgc:112052